Glycine biosynthesis in Vibrio cholerae serotype O1 (strain ATCC 39315 / El Tor Inaba N16961)

Class: Amino-acid biosynthesis

Sub-pathway: glycine from L-serine
Step 1 of 1: Serine hydroxymethyltransferase 1, gene glyA1 (VC_0941), UniProt Q9KTG1, EC 2.1.2.1
  (6R)-5,10-methylene-5,6,7,8-tetrahydrofolate + glycine + H2O = (6S)-5,6,7,8-tetrahydrofolate + L-serine [RHEA:15481]
  Cofactors: pyridoxal 5'-phosphate
  Location: Cytoplasm
  Evidence for the pathway: by sequence model
Step 1 of 1: Serine hydroxymethyltransferase 2, gene glyA2 (VC_A0278), UniProt Q9KMP4, EC 2.1.2.1
  (6R)-5,10-methylene-5,6,7,8-tetrahydrofolate + glycine + H2O = (6S)-5,6,7,8-tetrahydrofolate + L-serine [RHEA:15481]
  Cofactors: pyridoxal 5'-phosphate
  Location: Cytoplasm
  Evidence for the pathway: by sequence model
